SFRPs (secreted frizzled-related proteins)
Signalling relations curated in SPIKE. Organism: Homo sapiens.
the SFRP family that contains a cysteine-rich domain homologous to the putative Wnt-binding site of Frizzled proteins. SFRPs act as soluble modulators of Wnt signaling.

- Family with members: SFRP1, SFRP2, SFRP4, SFRP5, FRZB
- Downstream: SFRPs inhibits (-) WNT. Extracted automatically from Kegg XML filespath:hsa04310 [Suzuki 2005, PMID 15828241] [Hall 2006, PMID 17160558]
- Downstream: SFRPs inhibits (-) Frizzled. Extracted automatically from Kegg XML filespath:hsa04310 [Bafico 1999, PMID 10347172] [Suzuki 2005, PMID 15828241]